Biosynthesis of prodigiosin in Serratia marcescens

Organism: Serratia marcescens (NCBI taxon 615)
Biosynthetic class: PKS
Locus: AJ833002.1
Annotation: completeness unknown, quality questionable.

Compounds
- prodigiosin: C20H25N3O, 323.1998 Da; SMILES CCCCCC1=C(NC(=C1)/C=C\2/C(=C/C(=C/3\C=CC=N3)/N2)OC)C; database ids pubchem:5351169

Genes, in cluster order
- cueR (CAH55645.1; 135 aa, - strand): putative transcriptional regulator of CopA. predicted role: regulatory
- pigA (CAH55646.1; 385 aa, + strand): putative acyl-CoA dehydrogenase. predicted role: biosynthetic, additional; domains Acyl-CoA_dh_N, Acyl-CoA_dh_M, Acyl-CoA_dh_1
- pigB (CAH55647.1; 671 aa, + strand): hypothetical protein. predicted role: biosynthetic, additional; domains DAO
- pigC (CAH55648.1; 888 aa, + strand): putative phosphoenolpyruvate-utilizing enzyme. predicted role: biosynthetic; domains PPDK_N
- pigD (CAH55649.1; 904 aa, + strand): hypothetical protein
- pigE (CAH55650.1; 853 aa, + strand): putative aminotransferase. predicted role: biosynthetic, additional; domain order Aminotran_3
- pigF (CAH55651.1; 338 aa, + strand): putative O-methyl transferase. predicted role: biosynthetic, additional
- pigG (CAH55652.1; 87 aa, + strand): putative peptidyl carrier protein. predicted role: biosynthetic, additional
- pigH (CAH55653.1; 648 aa, + strand): putative aminotransferase. predicted role: biosynthetic; domain order PP-binding - PKS_PP - Aminotran_1_2
- pigI (CAH55654.1; 490 aa, + strand): putative L-prolyl-AMP ligase. predicted role: biosynthetic; domain order AMP-binding
- pigJ (CAH55655.1; 762 aa, + strand): putative Beta-ketomyristol-ACP synthase. predicted role: biosynthetic; domain order PKS_KS(Hybrid-KS)
- pigK (CAH55656.1; 104 aa, + strand): hypothetical protein
- pigL (CAH55657.1; 215 aa, + strand): putative 4'-phosphopantetheinyl transferase. predicted role: biosynthetic, additional
- pigM (CAH55658.1; 352 aa, + strand): hypothetical protein
- pigN (CAH55659.1; 242 aa, + strand): putative oxidoreductase
- copA (CAH55660.1; 903 aa, + strand): putative copper transporting P-type ATPase efflux pump. predicted role: other

References: PMID 15528645